retina development in camera-type eye enabled by vwa8 Drer
Organism: Danio rerio
Type: Gene Ontology causal activity model
Gene products: vwa8

Activities:
1. activity of vwa8 [mutant phenotype: PMID 42120427]
   is causally upstream of or within retina development in camera-type eye [mutant phenotype: PMID 42120427]